MNXR177226: RXN-8412.c

Reaction: (9Z,12Z)-octadecadienoate = (9Z,11E,13Z)-octadecatrienoic acid
Not balanced or not checked.
Compounds:
- (9Z,12Z)-octadecadienoate (MNXM1108069; chebi:30245), C18H31O2, charge -1, SMILES CCCCC/C=C\C/C=C\CCCCCCCC(=O)[O-]
- (9Z,11E,13Z)-octadecatrienoic acid (MNXM733907; chebi:8638), C18H30O2, charge 0, SMILES CCCC/C=C\C=C\C=C/CCCCCCCC(=O)O

The same reaction in each source database:
- ModelSEED rxn24907 (RXN-8412.c): Linoleate = 2 H+ + Punicic acid
